Curated chemical-gene interactions, Comparative Toxicogenomics Database
Organism: Homo sapiens

The compound results in increased expression of protein:
- BAX, CCNA2, CCNE1, CDK2, E2F1, RB1 (PMID 23628508)

The compound results in increased expression of protein modified form:
- CASP3, PARP1 (PMID 23628508)

The compound results in decreased expression of protein:
- BCL2 (PMID 23628508)

The compound results in increased activity of protein:
- CASP3 (PMID 23628508)

The compound affects the localization of protein:
- CYCS (PMID 23628508)

Compound: aspidin BB (MeSH C010302)
